Protease Inhibitors
Mus musculus, Comparative Toxicogenomics Database, MeSH D011480

Interactions in context:
- Protease Inhibitors inhibits the reaction [MMP9 protein results in increased degradation of ITGB1 protein] (PMID 19631748)
